MNXR155413: Cytochrome aa3 oxidase (plastocyanin utilizing, H+/e-: 0.9)

Reaction: 18 PMF [side 1] + 20 Plastocyanin(Cu+) [side 2] + 5 O2 [side 1] = 18 PMF [side 2] + 20 Plastocyanin(Cu2+) [side 2] + 10 H2O [side 1]
Not balanced or not checked. Transport between compartments.

The same reaction in each source database:
- BiGG CYOOum (Cytochrome aa3 oxidase (plastocyanin utilizing, H+/e-: 0.9)): 2 H2O H2O [cytosol] + 3.6 H+ [u] + 4 Plastocyanin(Cu2+) [u] = 7.6 H+ [cytosol] + O2 O2 [cytosol] + 4 Plastocyanin(Cu+) [u]
